Reaction: Lamin A <-> H2O + Lamin A cleaved (SABIO-RK)

Homo sapiens: caspase-6 (EC 3.4.22.59), LMNA (P02545), CASP6 (P55212). Source: A quantitative method for the specific assessment of caspase-6 activity in cell culture (PMID 22140457).
  - Lamin A => Lamin A cleaved + H2O; inhibited by Ac-Val-Glu-Ile-Asp-CHO